HBA1-HBE complex
Homo sapiens, CORUM

Synonyms: Embryonic hemoglobin E complex
Functions: hemoglobin complex; carbon dioxide transport; oxygen transport
Purification: x-ray crystallography
Reference: PMID 9665850

Subunits (2):
- HBA1 (hemoglobin subunit alpha 1): Hemoglobin subunit alpha; 2 copies
- HBE1 (hemoglobin subunit epsilon 1): Hemoglobin subunit epsilon; 2 copies
